Dichloroacetate (cpd08027) in ModelSEED biochemistry

formula C2HCl2O2, charge -1, mass 127.0; SMILES O=C([O-])C(Cl)Cl; InChIKey JXTHNDFMNIQAHM-UHFFFAOYSA-M

Synonyms: 2,2-dichloroacetate; 2,2-dichloroacetic acid; DCA; trichloroacetic acid

KEGG C11149; MetaCyc CPD-9674

Formed in:
- Dichloroacetyl chloride => Dichloroacetate (rxn04906)
- TCE epoxide => Dichloroacetate (rxn16005)
- NADPH + O2 + TCE => NADP + H+ + Cl- + Dichloroacetate (rxn25396, EC 1.21.21.-)
Consumed in:
- Dichloroacetate => H+ + Trichloroacetate (rxn04926)
- Dichloroacetate => Oxalate (rxn25397)
- NADPH + O2 + Dichloroacetate => NADP + 2 H+ + 2 Cl- + Oxalate (rxn41313)
- GSH + Dichloroacetate <=> H+ + Cl- + S-(2-chlorocarboxymethyl)-glutathione (rxn45328)
- H2O + Dichloroacetate <=> Glyoxalate + 2 H+ + 2 Cl- (rxn45360)